MNXR202233: reaction in the MetaNetX namespace

Reaction: UTP + NAD(+) = UDP + H(+) + NADP(+)
Mass and charge balanced.
Compounds:
- UTP (MNXM1101474; chebi:46398), C9H11N2O15P3, charge -4, SMILES O=C1C=CN([C@@H]2O[C@H](COP(=O)([O-])OP(=O)([O-])OP(=O)([O-])[O-])[C@@H](O)[C@H]2O)C(=O)N1
- NAD(+) (MNXM8; chebi:57540), C21H26N7O14P2, charge -1, SMILES NC(=O)C1=CC=C[N+]([C@@H]2O[C@H](COP(=O)([O-])OP(=O)([O-])OC[C@H]3O[C@@H](N4C=NC5=C4N=CN=C5N)[C@H](O)[C@@H]3O)[C@@H](O)[C@H]2O)=C1
- UDP (MNXM1102128; chebi:58223), C9H11N2O12P2, charge -3, SMILES O=C1C=CN([C@@H]2O[C@H](COP(=O)([O-])OP(=O)([O-])[O-])[C@@H](O)[C@H]2O)C(=O)N1
- H(+) (MNXM1; mnx:PROTON), H, charge 1, SMILES [H+]
- NADP(+) (MNXM5; chebi:58349), C21H25N7O17P3, charge -3, SMILES NC(=O)C1=CC=C[N+]([C@@H]2O[C@H](COP(=O)([O-])OP(=O)([O-])OC[C@H]3O[C@@H](N4C=NC5=C4N=CN=C5N)[C@H](OP(=O)([O-])[O-])[C@@H]3O)[C@@H](O)[C@H]2O)=C1

The same reaction in each source database:
- Rhea 75163: UTP + NAD(+) = UDP + NADP(+) + H(+)
